# Lipid phosphate phosphatases
Organism: Homo sapiens
Source: scConnect, family

Members (7):
LPIN1, LPIN2, LPIN3, PLPP1, PLPP2, PLPP3, PTEN